MNXR195938: R06549

Reaction: Mirtillin = Petunidin 3-glucoside
Not balanced or not checked.
Compounds:
- Mirtillin (MNXM1368205; seedM:cpd08920), C21H20O12, charge 0, SMILES O=C1C=C(O)C=C2OC(C3=CC(O)=C(O)C(O)=C3)=C(O[C@@H]3O[C@H](CO)[C@@H](O)[C@H](O)[C@H]3O)C=C12
- Petunidin 3-glucoside (MNXM1371075; seedM:cpd08921), C22H22O12, charge 0, SMILES COC1=CC(C2=C(O[C@@H]3O[C@H](CO)[C@@H](O)[C@H](O)[C@H]3O)C=C3C(=O)C=C(O)C=C3O2)=CC(O)=C1O

The same reaction in each source database:
- ModelSEED rxn04404 (R06549): Mirtillin = Petunidin 3-glucoside
